Reaction: 2 H2O + 2 GTP + 2 Glutamine + Cobyrinate <-> 2 Phosphate + 2 GDP + 2 Glutamate + Cobyrinate a,c-diamide (SABIO-RK)
MetaNetX Reaction: MNXR133759

Salmonella typhimurium: Acid-D-ammonia (or amine) ligases (amide synthases) (EC 6.3.1), cbiA (P29946). Source: Mechanism of Cobyrinic Acid a,c-diamide Synthetase from Salmonella typhimurium LT2 (PMID 15311923).
  - Cobyrinate + Glutamine + H2O + GTP => Glutamate + Cobyrinate a,c-diamide + Phosphate + GDP; rate law Michaelis-Menten; pH 7.7, 30 °C; concentration(Glutamine) 0 to 0.04 M, Km(Glutamine) 0.0018 ± 0.0004 M, concentration(Cobyrinate a,c-diamide) 2.5e-05 M, concentration(GTP) 0.002 M, kcat 1.3 ± 0.4 s^-1, concentration(unknown compound) 0.024 to 0.096 mg/ml